Inulin (part 1 of 9)
Mus musculus, Comparative Toxicogenomics Database, MeSH D007444

Inulin results in increased expression of protein:
- Fas (PMID 16049962)

Interactions in context:
- [perfluorooctane sulfonic acid co-treated with Inulin] results in decreased expression of A1BG mRNA (PMID 36331819)
- [perfluorooctane sulfonic acid co-treated with Inulin] results in increased expression of A2ML1 mRNA (PMID 36331819)
- [perfluorooctane sulfonic acid co-treated with Inulin] results in decreased expression of A4GALT mRNA (PMID 36331819)
- [perfluorooctane sulfonic acid co-treated with Inulin] results in decreased expression of ABCA3 mRNA (PMID 36331819)
- [perfluorooctane sulfonic acid co-treated with Inulin] results in increased expression of ABCB1B mRNA (PMID 36331819)
- [perfluorooctane sulfonic acid co-treated with Inulin] results in increased expression of ABCC2 mRNA (PMID 36331819)
- [perfluorooctane sulfonic acid co-treated with Inulin] results in increased expression of ABCC3 mRNA (PMID 36331819)
- [perfluorooctane sulfonic acid co-treated with Inulin] results in increased expression of ABCC4 mRNA (PMID 36331819)
- [perfluorooctane sulfonic acid co-treated with Inulin] results in increased expression of ABCC6 mRNA (PMID 36331819)
- [perfluorooctane sulfonic acid co-treated with Inulin] results in decreased expression of ABCC9 mRNA (PMID 36331819)
- [perfluorooctane sulfonic acid co-treated with Inulin] results in increased expression of ABCG2 mRNA (PMID 36331819)
- [perfluorooctane sulfonic acid co-treated with Inulin] results in decreased expression of ABCG8 mRNA (PMID 36331819)
- [perfluorooctane sulfonic acid co-treated with Inulin] results in increased expression of ABHD17A mRNA (PMID 36331819)
- [perfluorooctane sulfonic acid co-treated with Inulin] results in decreased expression of ABHD2 mRNA (PMID 36331819)
- [perfluorooctane sulfonic acid co-treated with Inulin] results in increased expression of ABHD3 mRNA (PMID 36331819)
- [perfluorooctane sulfonic acid co-treated with Inulin] results in increased expression of ABHD4 mRNA (PMID 36331819)
- [perfluorooctane sulfonic acid co-treated with Inulin] results in increased expression of ABHD6 mRNA (PMID 36331819)
- [perfluorooctane sulfonic acid co-treated with Inulin] results in decreased expression of ABHD8 mRNA (PMID 36331819)
- [perfluorooctane sulfonic acid co-treated with Inulin] results in increased expression of ACAA1B mRNA (PMID 36331819)
- [perfluorooctane sulfonic acid co-treated with Inulin] results in increased expression of ACAD10 mRNA (PMID 36331819)
- [perfluorooctane sulfonic acid co-treated with Inulin] results in increased expression of ACAD12 mRNA (PMID 36331819)
- [perfluorooctane sulfonic acid co-treated with Inulin] results in increased expression of ACADL mRNA (PMID 36331819)
- [perfluorooctane sulfonic acid co-treated with Inulin] results in increased expression of ACADM mRNA (PMID 36331819)
- [perfluorooctane sulfonic acid co-treated with Inulin] results in increased expression of ACAT2 mRNA (PMID 36331819)
- [perfluorooctane sulfonic acid co-treated with Inulin] results in increased expression of ACAT3 mRNA (PMID 36331819)
- [perfluorooctane sulfonic acid co-treated with Inulin] results in decreased expression of ACE mRNA (PMID 36331819)
- [perfluorooctane sulfonic acid co-treated with Inulin] results in decreased expression of ACE2 mRNA (PMID 36331819)
- [perfluorooctane sulfonic acid co-treated with Inulin] results in decreased expression of ACKR2 mRNA (PMID 36331819)
- [perfluorooctane sulfonic acid co-treated with Inulin] results in decreased expression of ACLY mRNA (PMID 36331819)
- [perfluorooctane sulfonic acid co-treated with Inulin] results in decreased expression of ACNAT1 mRNA (PMID 36331819)
- [perfluorooctane sulfonic acid co-treated with Inulin] results in increased expression of ACOT1 mRNA (PMID 36331819)
- [perfluorooctane sulfonic acid co-treated with Inulin] results in increased expression of ACOT2 mRNA (PMID 36331819)
- [perfluorooctane sulfonic acid co-treated with Inulin] results in increased expression of ACOT3 mRNA (PMID 36331819)
- [perfluorooctane sulfonic acid co-treated with Inulin] results in increased expression of ACOT6 mRNA (PMID 36331819)
- [perfluorooctane sulfonic acid co-treated with Inulin] results in increased expression of ACOX1 mRNA (PMID 36331819)
- [perfluorooctane sulfonic acid co-treated with Inulin] results in increased expression of ACP2 mRNA (PMID 36331819)
- [perfluorooctane sulfonic acid co-treated with Inulin] results in increased expression of ACSF2 mRNA (PMID 36331819)
- [perfluorooctane sulfonic acid co-treated with Inulin] results in increased expression of ACSL1 mRNA (PMID 36331819)
- [perfluorooctane sulfonic acid co-treated with Inulin] results in increased expression of ACSS2 mRNA (PMID 36331819)
- [perfluorooctane sulfonic acid co-treated with Inulin] results in increased expression of ACTA1 mRNA (PMID 36331819)
- [perfluorooctane sulfonic acid co-treated with Inulin] results in decreased expression of ACTN4 mRNA (PMID 36331819)
- [perfluorooctane sulfonic acid co-treated with Inulin] results in increased expression of ACYP2 mRNA (PMID 36331819)
- [perfluorooctane sulfonic acid co-treated with Inulin] results in increased expression of ADAM11 mRNA (PMID 36331819)
- [perfluorooctane sulfonic acid co-treated with Inulin] results in decreased expression of ADAM19 mRNA (PMID 36331819)
- [perfluorooctane sulfonic acid co-treated with Inulin] results in decreased expression of ADAM23 mRNA (PMID 36331819)
- [perfluorooctane sulfonic acid co-treated with Inulin] results in increased expression of ADAMDEC1 mRNA (PMID 36331819)
- [perfluorooctane sulfonic acid co-treated with Inulin] results in decreased expression of ADAMTS1 mRNA (PMID 36331819)
- [perfluorooctane sulfonic acid co-treated with Inulin] results in decreased expression of ADAMTS2 mRNA (PMID 36331819)
- [perfluorooctane sulfonic acid co-treated with Inulin] results in decreased expression of ADAMTS4 mRNA (PMID 36331819)
- [perfluorooctane sulfonic acid co-treated with Inulin] results in decreased expression of ADAMTS5 mRNA (PMID 36331819)
- [perfluorooctane sulfonic acid co-treated with Inulin] results in decreased expression of ADAMTSL2 mRNA (PMID 36331819)
- [perfluorooctane sulfonic acid co-treated with Inulin] results in decreased expression of ADAMTSL3 mRNA (PMID 36331819)
- [perfluorooctane sulfonic acid co-treated with Inulin] results in decreased expression of ADAP2OS mRNA (PMID 36331819)
- [perfluorooctane sulfonic acid co-treated with Inulin] results in decreased expression of ADAR mRNA (PMID 36331819)
- [perfluorooctane sulfonic acid co-treated with Inulin] results in decreased expression of ADCY1 mRNA (PMID 36331819)
- [perfluorooctane sulfonic acid co-treated with Inulin] results in decreased expression of ADCY7 mRNA (PMID 36331819)
- [perfluorooctane sulfonic acid co-treated with Inulin] results in decreased expression of ADGRF1 mRNA (PMID 36331819)
- [perfluorooctane sulfonic acid co-treated with Inulin] results in decreased expression of ADGRG1 mRNA (PMID 36331819)
- [perfluorooctane sulfonic acid co-treated with Inulin] results in decreased expression of ADGRV1 mRNA (PMID 36331819)
- [perfluorooctane sulfonic acid co-treated with Inulin] results in increased expression of ADH1 mRNA (PMID 36331819)
- [perfluorooctane sulfonic acid co-treated with Inulin] results in increased expression of ADHFE1 mRNA (PMID 36331819)
- [perfluorooctane sulfonic acid co-treated with Inulin] results in decreased expression of ADPRH mRNA (PMID 36331819)
- [perfluorooctane sulfonic acid co-treated with Inulin] results in increased expression of ADRA1B mRNA (PMID 36331819)
- [perfluorooctane sulfonic acid co-treated with Inulin] results in decreased expression of ADRA2A mRNA (PMID 36331819)
- [perfluorooctane sulfonic acid co-treated with Inulin] results in increased expression of ADSS1 mRNA (PMID 36331819)
- [perfluorooctane sulfonic acid co-treated with Inulin] results in increased expression of ADSS2 mRNA (PMID 36331819)
- [perfluorooctane sulfonic acid co-treated with Inulin] results in increased expression of AFG3L1 mRNA (PMID 36331819)
- [perfluorooctane sulfonic acid co-treated with Inulin] results in increased expression of AFMID mRNA (PMID 36331819)
- [perfluorooctane sulfonic acid co-treated with Inulin] results in decreased expression of AGAP2 mRNA (PMID 36331819)
- [perfluorooctane sulfonic acid co-treated with Inulin] results in decreased expression of AGBL5 mRNA (PMID 36331819)
- [perfluorooctane sulfonic acid co-treated with Inulin] results in decreased expression of AGO3 mRNA (PMID 36331819)
- [perfluorooctane sulfonic acid co-treated with Inulin] results in decreased expression of AGPAT2 mRNA (PMID 36331819)
- [perfluorooctane sulfonic acid co-treated with Inulin] results in decreased expression of AGRN mRNA (PMID 36331819)
- [perfluorooctane sulfonic acid co-treated with Inulin] results in decreased expression of AGTR1A mRNA (PMID 36331819)
- [perfluorooctane sulfonic acid co-treated with Inulin] results in decreased expression of AGXT mRNA (PMID 36331819)
- [perfluorooctane sulfonic acid co-treated with Inulin] results in increased expression of AGXT2 mRNA (PMID 36331819)
- [perfluorooctane sulfonic acid co-treated with Inulin] results in decreased expression of AHSG mRNA (PMID 36331819)
- [perfluorooctane sulfonic acid co-treated with Inulin] results in decreased expression of AIF1L mRNA (PMID 36331819)
- [perfluorooctane sulfonic acid co-treated with Inulin] results in increased expression of AIFM1 mRNA (PMID 36331819)
- [perfluorooctane sulfonic acid co-treated with Inulin] results in increased expression of AIFM2 mRNA (PMID 36331819)
- [perfluorooctane sulfonic acid co-treated with Inulin] results in increased expression of AIFM3 mRNA (PMID 36331819)
- [perfluorooctane sulfonic acid co-treated with Inulin] results in decreased expression of AKAP13 mRNA (PMID 36331819)
- [perfluorooctane sulfonic acid co-treated with Inulin] results in increased expression of AKIP1 mRNA (PMID 36331819)
- [perfluorooctane sulfonic acid co-treated with Inulin] results in increased expression of AKR1A1 mRNA (PMID 36331819)
- [perfluorooctane sulfonic acid co-treated with Inulin] results in increased expression of AKR1B1 mRNA (PMID 36331819)
- [perfluorooctane sulfonic acid co-treated with Inulin] results in increased expression of AKR1B7 mRNA (PMID 36331819)
- [perfluorooctane sulfonic acid co-treated with Inulin] results in decreased expression of AKR1B8 mRNA (PMID 36331819)
- [perfluorooctane sulfonic acid co-treated with Inulin] results in increased expression of AKR1C12 mRNA (PMID 36331819)
- [perfluorooctane sulfonic acid co-treated with Inulin] results in increased expression of AKR1C13 mRNA (PMID 36331819)
- [perfluorooctane sulfonic acid co-treated with Inulin] results in increased expression of AKR1C14 mRNA (PMID 36331819)
- [perfluorooctane sulfonic acid co-treated with Inulin] results in decreased expression of AKR1C18 mRNA (PMID 36331819)
- [perfluorooctane sulfonic acid co-treated with Inulin] results in increased expression of AKR1C19 mRNA (PMID 36331819)
- [perfluorooctane sulfonic acid co-treated with Inulin] results in increased expression of AKR1D1 mRNA (PMID 36331819)
- [perfluorooctane sulfonic acid co-treated with Inulin] results in increased expression of AKR7A5 mRNA (PMID 36331819)
- [perfluorooctane sulfonic acid co-treated with Inulin] results in decreased expression of AKT2 mRNA (PMID 36331819)
- [perfluorooctane sulfonic acid co-treated with Inulin] results in increased expression of ALAD mRNA (PMID 36331819)
- [perfluorooctane sulfonic acid co-treated with Inulin] results in increased expression of ALAS1 mRNA (PMID 36331819)
- [perfluorooctane sulfonic acid co-treated with Inulin] results in increased expression of ALAS2 mRNA (PMID 36331819)
- [perfluorooctane sulfonic acid co-treated with Inulin] results in decreased expression of ALB mRNA (PMID 36331819)
- [perfluorooctane sulfonic acid co-treated with Inulin] results in decreased expression of ALCAM mRNA (PMID 36331819)
- [perfluorooctane sulfonic acid co-treated with Inulin] results in increased expression of ALDH1A1 mRNA (PMID 36331819)
- [perfluorooctane sulfonic acid co-treated with Inulin] results in increased expression of ALDH1A7 mRNA (PMID 36331819)
- [perfluorooctane sulfonic acid co-treated with Inulin] results in decreased expression of ALDH1B1 mRNA (PMID 36331819)
- [perfluorooctane sulfonic acid co-treated with Inulin] results in increased expression of ALDH3A2 mRNA (PMID 36331819)
- [perfluorooctane sulfonic acid co-treated with Inulin] results in increased expression of ALDH4A1 mRNA (PMID 36331819)
- [perfluorooctane sulfonic acid co-treated with Inulin] results in increased expression of ALDH6A1 mRNA (PMID 36331819)
- [perfluorooctane sulfonic acid co-treated with Inulin] results in increased expression of ALDH7A1 mRNA (PMID 36331819)
- [perfluorooctane sulfonic acid co-treated with Inulin] results in increased expression of ALDH9A1 mRNA (PMID 36331819)
- [perfluorooctane sulfonic acid co-treated with Inulin] results in decreased expression of ALDOB mRNA (PMID 36331819)
- [perfluorooctane sulfonic acid co-treated with Inulin] results in increased expression of ALG5 mRNA (PMID 36331819)
- [perfluorooctane sulfonic acid co-treated with Inulin] results in increased expression of ALG9 mRNA (PMID 36331819)
- [perfluorooctane sulfonic acid co-treated with Inulin] results in increased expression of ALPL mRNA (PMID 36331819)
- [perfluorooctane sulfonic acid co-treated with Inulin] results in decreased expression of AMDHD1 mRNA (PMID 36331819)
- [perfluorooctane sulfonic acid co-treated with Inulin] results in increased expression of AMDHD2 mRNA (PMID 36331819)
- [perfluorooctane sulfonic acid co-treated with Inulin] results in increased expression of AMN1 mRNA (PMID 36331819)
- [perfluorooctane sulfonic acid co-treated with Inulin] results in decreased expression of AMY1 mRNA (PMID 36331819)
- [perfluorooctane sulfonic acid co-treated with Inulin] results in decreased expression of ANG mRNA (PMID 36331819)
- [perfluorooctane sulfonic acid co-treated with Inulin] results in decreased expression of ANGPT1 mRNA (PMID 36331819)
- [perfluorooctane sulfonic acid co-treated with Inulin] results in decreased expression of ANGPTL2 mRNA (PMID 36331819)
- [perfluorooctane sulfonic acid co-treated with Inulin] results in increased expression of ANGPTL3 mRNA (PMID 36331819)
- [perfluorooctane sulfonic acid co-treated with Inulin] results in decreased expression of ANO1 mRNA (PMID 36331819)
- [perfluorooctane sulfonic acid co-treated with Inulin] results in decreased expression of ANO8 mRNA (PMID 36331819)
- [perfluorooctane sulfonic acid co-treated with Inulin] results in increased expression of ANPEP mRNA (PMID 36331819)
- [perfluorooctane sulfonic acid co-treated with Inulin] results in increased expression of ANTXR2 mRNA (PMID 36331819)
- [perfluorooctane sulfonic acid co-treated with Inulin] results in decreased expression of ANXA1 mRNA (PMID 36331819)
- [perfluorooctane sulfonic acid co-treated with Inulin] results in increased expression of ANXA13 mRNA (PMID 36331819)
- [perfluorooctane sulfonic acid co-treated with Inulin] results in decreased expression of ANXA3 mRNA (PMID 36331819)
- [perfluorooctane sulfonic acid co-treated with Inulin] results in increased expression of ANXA6 mRNA (PMID 36331819)
- [perfluorooctane sulfonic acid co-treated with Inulin] results in increased expression of ANXA7 mRNA (PMID 36331819)
- [perfluorooctane sulfonic acid co-treated with Inulin] results in increased expression of AOX1 mRNA (PMID 36331819)
- [perfluorooctane sulfonic acid co-treated with Inulin] results in decreased expression of AOX3 mRNA (PMID 36331819)
- [perfluorooctane sulfonic acid co-treated with Inulin] results in decreased expression of AP1G1 mRNA (PMID 36331819)
- [perfluorooctane sulfonic acid co-treated with Inulin] results in decreased expression of AP3D1 mRNA (PMID 36331819)
- [perfluorooctane sulfonic acid co-treated with Inulin] results in increased expression of AP3S1 mRNA (PMID 36331819)
- [perfluorooctane sulfonic acid co-treated with Inulin] results in decreased expression of AP4S1 mRNA (PMID 36331819)
- [perfluorooctane sulfonic acid co-treated with Inulin] results in decreased expression of APEX2 mRNA (PMID 36331819)
- [perfluorooctane sulfonic acid co-treated with Inulin] results in decreased expression of APOA1 mRNA (PMID 36331819)
- [perfluorooctane sulfonic acid co-treated with Inulin] results in decreased expression of APOA4 mRNA (PMID 36331819)
- [perfluorooctane sulfonic acid co-treated with Inulin] results in decreased expression of APOA5 mRNA (PMID 36331819)
- [perfluorooctane sulfonic acid co-treated with Inulin] results in decreased expression of APOB mRNA (PMID 36331819)
- [perfluorooctane sulfonic acid co-treated with Inulin] results in decreased expression of APOBEC3 mRNA (PMID 36331819)
- [perfluorooctane sulfonic acid co-treated with Inulin] results in decreased expression of APOF mRNA (PMID 36331819)
- [perfluorooctane sulfonic acid co-treated with Inulin] results in decreased expression of APOM mRNA (PMID 36331819)
- [perfluorooctane sulfonic acid co-treated with Inulin] results in decreased expression of APON mRNA (PMID 36331819)
- [perfluorooctane sulfonic acid co-treated with Inulin] results in increased expression of APOOL mRNA (PMID 36331819)
- [perfluorooctane sulfonic acid co-treated with Inulin] results in decreased expression of APP mRNA (PMID 36331819)
- [perfluorooctane sulfonic acid co-treated with Inulin] results in increased expression of APRT mRNA (PMID 36331819)
- [perfluorooctane sulfonic acid co-treated with Inulin] results in decreased expression of AQP4 mRNA (PMID 36331819)
- [perfluorooctane sulfonic acid co-treated with Inulin] results in increased expression of AR mRNA (PMID 36331819)
- [perfluorooctane sulfonic acid co-treated with Inulin] results in decreased expression of ARCN1 mRNA (PMID 36331819)
- [perfluorooctane sulfonic acid co-treated with Inulin] results in increased expression of AREL1 mRNA (PMID 36331819)
- [perfluorooctane sulfonic acid co-treated with Inulin] results in decreased expression of ARF4 mRNA (PMID 36331819)
- [perfluorooctane sulfonic acid co-treated with Inulin] results in decreased expression of ARF6 mRNA (PMID 36331819)
- [perfluorooctane sulfonic acid co-treated with Inulin] results in decreased expression of ARHGAP42 mRNA (PMID 36331819)
- [perfluorooctane sulfonic acid co-treated with Inulin] results in increased expression of ARHGDIA mRNA (PMID 36331819)
- [perfluorooctane sulfonic acid co-treated with Inulin] results in decreased expression of ARHGEF17 mRNA (PMID 36331819)
- [perfluorooctane sulfonic acid co-treated with Inulin] results in increased expression of ARHGEF7 mRNA (PMID 36331819)
- [perfluorooctane sulfonic acid co-treated with Inulin] results in decreased expression of ARID1A mRNA (PMID 36331819)
- [perfluorooctane sulfonic acid co-treated with Inulin] results in decreased expression of ARID4A mRNA (PMID 36331819)
- [perfluorooctane sulfonic acid co-treated with Inulin] results in decreased expression of ARL1 mRNA (PMID 36331819)
- [perfluorooctane sulfonic acid co-treated with Inulin] results in decreased expression of ARL15 mRNA (PMID 36331819)
- [perfluorooctane sulfonic acid co-treated with Inulin] results in decreased expression of ARL4A mRNA (PMID 36331819)
- [perfluorooctane sulfonic acid co-treated with Inulin] results in decreased expression of ARL4D mRNA (PMID 36331819)
- [perfluorooctane sulfonic acid co-treated with Inulin] results in decreased expression of ARL5B mRNA (PMID 36331819)
- [perfluorooctane sulfonic acid co-treated with Inulin] results in increased expression of ARL6IP1 mRNA (PMID 36331819)
- [perfluorooctane sulfonic acid co-treated with Inulin] results in increased expression of ARL8A mRNA (PMID 36331819)
- [perfluorooctane sulfonic acid co-treated with Inulin] results in decreased expression of ARMC6 mRNA (PMID 36331819)
- [perfluorooctane sulfonic acid co-treated with Inulin] results in increased expression of ARPC2 mRNA (PMID 36331819)
- [perfluorooctane sulfonic acid co-treated with Inulin] results in increased expression of ARPP19 mRNA (PMID 36331819)
- [perfluorooctane sulfonic acid co-treated with Inulin] results in decreased expression of ARRDC3 mRNA (PMID 36331819)
- [perfluorooctane sulfonic acid co-treated with Inulin] results in decreased expression of ARSG mRNA (PMID 36331819)
- [perfluorooctane sulfonic acid co-treated with Inulin] results in decreased expression of ARVCF mRNA (PMID 36331819)
- [perfluorooctane sulfonic acid co-treated with Inulin] results in decreased expression of AS3MT mRNA (PMID 36331819)
- [perfluorooctane sulfonic acid co-treated with Inulin] results in increased expression of ASAH2 mRNA (PMID 36331819)
- [perfluorooctane sulfonic acid co-treated with Inulin] results in decreased expression of ASH2L mRNA (PMID 36331819)
- [perfluorooctane sulfonic acid co-treated with Inulin] results in increased expression of ASNS mRNA (PMID 36331819)
- [perfluorooctane sulfonic acid co-treated with Inulin] results in decreased expression of ASPDH mRNA (PMID 36331819)
- [perfluorooctane sulfonic acid co-treated with Inulin] results in increased expression of ASRGL1 mRNA (PMID 36331819)
- [perfluorooctane sulfonic acid co-treated with Inulin] results in decreased expression of ASS1 mRNA (PMID 36331819)
- [perfluorooctane sulfonic acid co-treated with Inulin] results in decreased expression of ASTN2 mRNA (PMID 36331819)
- [perfluorooctane sulfonic acid co-treated with Inulin] results in increased expression of ATAD3A mRNA (PMID 36331819)
- [perfluorooctane sulfonic acid co-treated with Inulin] results in increased expression of ATAD5 mRNA (PMID 36331819)
- [perfluorooctane sulfonic acid co-treated with Inulin] results in decreased expression of ATF3 mRNA (PMID 36331819)
- [perfluorooctane sulfonic acid co-treated with Inulin] results in decreased expression of ATF5 mRNA (PMID 36331819)
- [perfluorooctane sulfonic acid co-treated with Inulin] results in decreased expression of ATF7IP mRNA (PMID 36331819)
- [perfluorooctane sulfonic acid co-treated with Inulin] results in increased expression of ATG7 mRNA (PMID 36331819)
- [perfluorooctane sulfonic acid co-treated with Inulin] results in decreased expression of ATL2 mRNA (PMID 36331819)
- [perfluorooctane sulfonic acid co-treated with Inulin] results in decreased expression of ATOH8 mRNA (PMID 36331819)
- [perfluorooctane sulfonic acid co-treated with Inulin] results in increased expression of ATOX1 mRNA (PMID 36331819)
- [perfluorooctane sulfonic acid co-treated with Inulin] results in decreased expression of ATP13A1 mRNA (PMID 36331819)
- [perfluorooctane sulfonic acid co-treated with Inulin] results in decreased expression of ATP1A1 mRNA (PMID 36331819)
- [perfluorooctane sulfonic acid co-treated with Inulin] results in decreased expression of ATP1B1 mRNA (PMID 36331819)
- [perfluorooctane sulfonic acid co-treated with Inulin] results in decreased expression of ATP2A2 mRNA (PMID 36331819)
- [perfluorooctane sulfonic acid co-treated with Inulin] results in decreased expression of ATP2B2 mRNA (PMID 36331819)
- [perfluorooctane sulfonic acid co-treated with Inulin] results in decreased expression of ATP6AP1 mRNA (PMID 36331819)
- [perfluorooctane sulfonic acid co-treated with Inulin] results in increased expression of ATP6V0A2 mRNA (PMID 36331819)
- [perfluorooctane sulfonic acid co-treated with Inulin] results in increased expression of ATP6V1H mRNA (PMID 36331819)
- [perfluorooctane sulfonic acid co-treated with Inulin] results in increased expression of ATP7B mRNA (PMID 36331819)
- [perfluorooctane sulfonic acid co-treated with Inulin] results in decreased expression of ATXN2 mRNA (PMID 36331819)
- [perfluorooctane sulfonic acid co-treated with Inulin] results in decreased expression of ATXN2L mRNA (PMID 36331819)
- [perfluorooctane sulfonic acid co-treated with Inulin] results in decreased expression of ATXN7L3 mRNA (PMID 36331819)
- [perfluorooctane sulfonic acid co-treated with Inulin] results in increased expression of AUH mRNA (PMID 36331819)
- [perfluorooctane sulfonic acid co-treated with Inulin] results in decreased expression of AURKA mRNA (PMID 36331819)
- [perfluorooctane sulfonic acid co-treated with Inulin] results in decreased expression of AUTS2 mRNA (PMID 36331819)
- [perfluorooctane sulfonic acid co-treated with Inulin] results in decreased expression of AVPR1A mRNA (PMID 36331819)
- [perfluorooctane sulfonic acid co-treated with Inulin] results in decreased expression of AXIN2 mRNA (PMID 36331819)
- [perfluorooctane sulfonic acid co-treated with Inulin] results in decreased expression of B3GNT3 mRNA (PMID 36331819)
- [perfluorooctane sulfonic acid co-treated with Inulin] results in decreased expression of B4GALNT1 mRNA (PMID 36331819)
- [perfluorooctane sulfonic acid co-treated with Inulin] results in decreased expression of B4GALT7 mRNA (PMID 36331819)
- [perfluorooctane sulfonic acid co-treated with Inulin] results in increased expression of BAK1 mRNA (PMID 36331819)
- [perfluorooctane sulfonic acid co-treated with Inulin] results in decreased expression of BAMBI mRNA (PMID 36331819)
- [perfluorooctane sulfonic acid co-treated with Inulin] results in decreased expression of BCDIN3D mRNA (PMID 36331819)
- [perfluorooctane sulfonic acid co-treated with Inulin] results in decreased expression of BCL2L1 mRNA (PMID 36331819)
- [perfluorooctane sulfonic acid co-treated with Inulin] results in decreased expression of BCL2L14 mRNA (PMID 36331819)
- [perfluorooctane sulfonic acid co-treated with Inulin] results in decreased expression of BCL3 mRNA (PMID 36331819)
- [perfluorooctane sulfonic acid co-treated with Inulin] results in increased expression of BCL7B mRNA (PMID 36331819)
- [perfluorooctane sulfonic acid co-treated with Inulin] results in decreased expression of BCLAF3 mRNA (PMID 36331819)
- [perfluorooctane sulfonic acid co-treated with Inulin] results in decreased expression of BCO1 mRNA (PMID 36331819)
- [perfluorooctane sulfonic acid co-treated with Inulin] results in decreased expression of BDH1 mRNA (PMID 36331819)
- [perfluorooctane sulfonic acid co-treated with Inulin] results in decreased expression of BDNF mRNA (PMID 36331819)
- [perfluorooctane sulfonic acid co-treated with Inulin] results in increased expression of BET1 mRNA (PMID 36331819)
- [perfluorooctane sulfonic acid co-treated with Inulin] results in decreased expression of BGN mRNA (PMID 36331819)
- [perfluorooctane sulfonic acid co-treated with Inulin] results in increased expression of BHLHB9 mRNA (PMID 36331819)
- [perfluorooctane sulfonic acid co-treated with Inulin] results in decreased expression of BHMT-PS1 mRNA (PMID 36331819)
- [perfluorooctane sulfonic acid co-treated with Inulin] results in decreased expression of BICC1 mRNA (PMID 36331819)
- [perfluorooctane sulfonic acid co-treated with Inulin] results in increased expression of BID mRNA (PMID 36331819)
- [perfluorooctane sulfonic acid co-treated with Inulin] results in decreased expression of BLNK mRNA (PMID 36331819)
- [perfluorooctane sulfonic acid co-treated with Inulin] results in increased expression of BLVRB mRNA (PMID 36331819)
- [perfluorooctane sulfonic acid co-treated with Inulin] results in decreased expression of BMF mRNA (PMID 36331819)
- [perfluorooctane sulfonic acid co-treated with Inulin] results in decreased expression of BMP7 mRNA (PMID 36331819)
- [perfluorooctane sulfonic acid co-treated with Inulin] results in decreased expression of BMPER mRNA (PMID 36331819)
- [perfluorooctane sulfonic acid co-treated with Inulin] results in increased expression of BOLA3 mRNA (PMID 36331819)
- [perfluorooctane sulfonic acid co-treated with Inulin] results in decreased expression of BORCS7 mRNA (PMID 36331819)
- [perfluorooctane sulfonic acid co-treated with Inulin] results in increased expression of BPHL mRNA (PMID 36331819)
- [perfluorooctane sulfonic acid co-treated with Inulin] results in increased expression of BPTF mRNA (PMID 36331819)
- [perfluorooctane sulfonic acid co-treated with Inulin] results in decreased expression of BRAP mRNA (PMID 36331819)
- [perfluorooctane sulfonic acid co-treated with Inulin] results in decreased expression of BRD2 mRNA (PMID 36331819)
- [perfluorooctane sulfonic acid co-treated with Inulin] results in decreased expression of BRD4 mRNA (PMID 36331819)
- [perfluorooctane sulfonic acid co-treated with Inulin] results in decreased expression of BRDT mRNA (PMID 36331819)
- [perfluorooctane sulfonic acid co-treated with Inulin] results in increased expression of BRF1 mRNA (PMID 36331819)
- [perfluorooctane sulfonic acid co-treated with Inulin] results in increased expression of BRI3 mRNA (PMID 36331819)
- [perfluorooctane sulfonic acid co-treated with Inulin] results in increased expression of BRI3BP mRNA (PMID 36331819)
- [perfluorooctane sulfonic acid co-treated with Inulin] results in decreased expression of BROX mRNA (PMID 36331819)
- [perfluorooctane sulfonic acid co-treated with Inulin] results in increased expression of BST2 mRNA (PMID 36331819)
- [perfluorooctane sulfonic acid co-treated with Inulin] results in decreased expression of BTG2 mRNA (PMID 36331819)
- [perfluorooctane sulfonic acid co-treated with Inulin] results in decreased expression of BUB3 mRNA (PMID 36331819)
- [perfluorooctane sulfonic acid co-treated with Inulin] results in increased expression of C1GALT1 mRNA (PMID 36331819)
- [perfluorooctane sulfonic acid co-treated with Inulin] results in increased expression of C1QBP mRNA (PMID 36331819)
